Pathway figure: Biosynthetic pathways to L-ascorbate in higher plants
Paper: The Inter-Relationship of Ascorbate Transport, Metabolism and Mitochondrial, Plastidic Respiration. András Szarka, et al. Antioxid Redox Signal. 2013 Sep 20;19(9):1036-1044. PMC3763225, F1

Caption: Biosynthetic pathways to L-ascorbate in higher plants. The major ascorbate biosynthetic pathway is the D-Man/L-Gal or Smirnoff-Wheeler pathway (yellow). The minor L-gulose pathway is branched at GDP-Man 3′,5′-epimerase (purple). The last step of this alternative route is the oxidation of L-gulono-1,4-lactone to ascorbate. The myo-Inositol branch (blue); also provides L-gulono-1,4-lactone for the biosynthesis of ascorbate via the formation of UDP-glucuronate by myo-Inositol oxidase. The D-galacturonic acid route (green), uses D-galacturonic acid, a principal component of cell wall and similar to the classical D-Man/L-Gal pathway provides galactono-1,4-lactone via the formation of L-galactonate by D-galacturonate reductase. Question marks indicate reactions where the gene and the specific enzyme have not been identified yet. The conversion of L-galactono-1,4-lactone to ascorbate by GLDH coupled to mitochondrial ETC is shown in red (mitochondria-like shape) circle. ETC, electron transfer chain; GLDH, L-galactono-1,4-lactone dehydrogenase. To see this illustration in color, the reader is referred to the web version of this article at www.liebertpub.com/ars
